Pathway figure: Emerging roles of activating transcription factor (ATF) family members in tumourigenesis and immunity: Implications in cancer immunotherapy
Paper: Emerging roles of activating transcription factor (ATF) family members in tumourigenesis and immunity: Implications in cancer immunotherapy. Meilin Chen, et al. Genes Dis. 2022 Jul;9(4):981-999. PMC9170601, F3
Text mining of the figure suggests these Homo sapiens genes: ATF1, ATF2, ATF6, ATF5, ATF3, ATF7

Caption: ATFs participate in carcinogenic processes, anti-carcinogenic processes, or mediate immune response through activating various signal-pathways and different mechanisms. ATF-1 accelerates tumor development via mitotic signalling pathway or forming heterodimers with other proteins. ATF-2 and ATF-1 can inhibit T lymphocytes from secreting cytokines. ATF-2 and ATF-5 can combine with oncogene promoter or cancer suppressor gene promoter to develop or delay cancer progression. ATF-2 also can aggravate tumor epithelial–mesenchymal transition. ATF-5 can arrest tumor cells at G2/M to disturb the cell cycle. ATF-3 enhances vascular perfusion and proliferation of tumor cells and postpone cancer progression via the Akt signalling pathway. ATF-3 regulates tumor immunity by forming heterodimers with PD-L1 or NF-kB. PERK-eIF2-ATF4 results that ATF4 combine with the oncogene promoter to disrupt the expression of PUM1. ATF-4 promotes ferroptosis, proteotoxicity, and survival autophagy of cancer cells to let them adapt to the stress environment better. ATF-4 also can enhance tumor chemosensitivity, which can improve the survival rate of patients. ATF-6 can regulate carcinoma progression through mTOR or PERK signalling pathway. ATF6 directly binds to the CIP2A promoter, which prolonged the survival of colon cancer cells. Both ATF-6 and ATF-7 can regulate innate immunity. ATF-7 can mediate the apoptosis and proliferation in some specific cancers.
